KPNA3 (Homo sapiens): relations recorded in Comparative Toxicogenomics Database
Pathway Commons computed the links between genes from records about chemicals. Many just mean that two genes share a chemical or a treatment in the cited papers.

KPNA3 is affected by 17beta-estradiol [PMID 19167446, 21632981, 31614463]; 2,4,6-tribromophenol [PMID 31675489]; 3,3',5,5'-tetrabromobisphenol A [PMID 31675489]; 4,4'-sulfonyldiphenol [PMID 34186270]; 5-fluorouracil [PMID 16709241]; CGP 52608 [PMID 28238834]; FR900359 [PMID 37730182]; N(alpha)-methyl-L-tryptophan [PMID 31054353]; Vitamin E [PMID 19244175]; acetylsalicylic acid [PMID 15928584]; aflatoxin B1 [PMID 27153756]; all-trans-retinoic acid [PMID 33167477]; aristolochic acid A [PMID 33212167]; benzo[a]pyrene diol epoxide I [PMID 19150397]; bis(2-chloroethyl) sulfide [PMID 19845377]; bisphenol A [PMID 28505145, 31601247, 31629898, 31675489, 34186270]; calcitriol [PMID 16847355]; cisplatin [PMID 27594783]; cobalt dichloride [PMID 19376846]; coumestrol [PMID 19167446]; decabromodiphenyl ether [PMID 31675489]; doxorubicin [PMID 29803840]; ethyl methanesulfonate [PMID 23649840]; formaldehyde [PMID 23649840]; ivermectin [PMID 32959892].
KPNA3 is affected by ketoconazole [PMID 36621641]; methotrexate [PMID 25339124]; methyl methanesulfonate [PMID 23649840]; phenol red [PMID 31629898]; potassium dichromate [PMID 23718831]; quercetin [PMID 21632981]; ribonucleotide; tunicamycin [PMID 22378314]; uranium atom [PMID 15672453].
KPNA3 is in a complex with RORA.